A biochemical reaction

Equation
S-Adenosyl-L-methionine + (+/-)-Pavine <=> S-Adenosyl-L-homocysteine + N-Methylpavine

Compounds
- S-Adenosyl-L-methionine (C00019, C15H22N6O5S)
- S-Adenosyl-L-homocysteine (C00021, C14H20N6O5S)
- N-Methylpavine (C20770, C21H25NO4)
- (+/-)-Pavine (C20771, C20H23NO4)

Substrate-product pairs
- S-Adenosyl-L-methionine / S-Adenosyl-L-homocysteine (RC00003)
- N-Methylpavine / (+/-)-Pavine (RC03227)

This reaction is S-adenosyl-L-methionine:(+/-)-pavine N-methyltransferase.
KEGG reaction R10680

Enzymes
- pavine N-methyltransferase (EC 2.1.1.300)

Cross-references
- RHEA: 39982
